SynGO synapse annotation of Eif4e
Organism: Rattus norvegicus
Type: Gene Ontology causal activity model
Rationale: By immunoelectron microscopy eIF-4E immunoreactivity was revealed to be localized to the postsynaptic sites, especially to the microvesicle-like structures underneath the postsynaptic membrane in the spine, some of which were localized in close proximity to PSD of type 1 synapses.. Experimental description: In brief, brains from Wistar rats (males, 6 weeks old), page 170
Gene products: Eif4e

Annotated activities:
1. activity of Eif4e [electron microscopy, immunodetection assay: PMID 12711090]
   occurs in: postsynapse (part of glutamatergic synapse (part of cerebral cortex)) [PMID 12711090]